Pathway: glycine biosynthesis
Organism: Bdellovibrio bacteriovorus (strain ATCC 15356 / DSM 50701 / NCIMB 9529 / HD100)

Class: Amino-acid biosynthesis

Sub-pathway: glycine from L-serine
Step 1 of 1: Serine hydroxymethyltransferase, gene glyA (Bd2007), UniProt Q6MLK1, EC 2.1.2.1
  (6R)-5,10-methylene-5,6,7,8-tetrahydrofolate + glycine + H2O = (6S)-5,6,7,8-tetrahydrofolate + L-serine [RHEA:15481]
  Cofactors: pyridoxal 5'-phosphate
  Location: Cytoplasm
  Function: Catalyzes the reversible interconversion of serine and glycine with tetrahydrofolate (THF) serving as the one-carbon carrier. This reaction serves as the major source of one-carbon groups required for the biosynthesis of purines, thymidylate, methionine, and other important biomolecules. Also exhibits THF-independent aldolase activity toward beta-hydroxyamino acids, producing glycine and aldehydes, via a retro-aldol mechanism.
  Evidence for the pathway: by sequence model
